Pathway: UMP biosynthesis via de novo pathway
Organism: Pseudomonas aeruginosa (strain LESB58)

Class: Pyrimidine metabolism

Sub-pathway: (S)-dihydroorotate from bicarbonate
Step 2 of 3: Aspartate carbamoyltransferase catalytic subunit, gene pyrB (PLES_04001), UniProt B7V3Y9, EC 2.1.3.2
  carbamoyl phosphate + L-aspartate = N-carbamoyl-L-aspartate + phosphate + H(+) [RHEA:20013]
  Function: Catalyzes the condensation of carbamoyl phosphate and aspartate to form carbamoyl aspartate and inorganic phosphate, the committed step in the de novo pyrimidine nucleotide biosynthesis pathway.
  Evidence for the pathway: by sequence model
Step 3 of 3: Dihydroorotase, gene pyrC (PLES_15061), UniProt B7UVV3, EC 3.5.2.3
  (S)-dihydroorotate + H2O = N-carbamoyl-L-aspartate + H(+) [RHEA:24296]
  Cofactors: Zn(2+)
  Evidence for the pathway: by sequence model

Sub-pathway: orotate from (S)-dihydroorotate (quinone route)
Step 1 of 1: Dihydroorotate dehydrogenase (quinone), gene pyrD (PLES_20091), UniProt B7UWL8, EC 1.3.5.2
  (S)-dihydroorotate + a quinone = orotate + a quinol [RHEA:30187]
  Cofactors: FMN
  Location: Cell membrane; Peripheral membrane protein
  Function: Catalyzes the conversion of dihydroorotate to orotate with quinone as electron acceptor.
  Evidence for the pathway: by sequence model

Sub-pathway: UMP from orotate
Step 1 of 2: Orotate phosphoribosyltransferase, gene pyrE (PLES_57261), UniProt B7V5M2, EC 2.4.2.10
  orotidine 5'-phosphate + diphosphate = orotate + 5-phospho-alpha-D-ribose 1-diphosphate [RHEA:10380]
  Cofactors: Mg(2+)
  Function: Catalyzes the transfer of a ribosyl phosphate group from 5-phosphoribose 1-diphosphate to orotate, leading to the formation of orotidine monophosphate (OMP).
  Evidence for the pathway: by sequence model
Step 2 of 2: Orotidine 5'-phosphate decarboxylase, gene pyrF (PLES_21881), UniProt B7V800, EC 4.1.1.23
  orotidine 5'-phosphate + H(+) = UMP + CO2 [RHEA:11596]
  Evidence for the pathway: by sequence model
